MNXR181068: alcohol dehydrogenase [NAD(P)+]

Reaction: NADP(+) + (2E,6E)-farnesol = NADPH + (+)-artemisinic aldehyde
Not balanced or not checked.
EC numbers: 1.1.1.71 (alcohol dehydrogenase [NAD(P)(+)])

The same reaction in each source database:
- ModelSEED rxn35732 (alcohol dehydrogenase [NAD(P)+]; ALCOHOL-DEHYDROGENASE-NADP+-RXN.c.metaexp.2-TRANS6-TRANS-FARNESOL_CPD-7557_NADP_NADPH; alcohol dehydrogenase [NAD(P)]; alcohol:NAD(P)+ oxidoreductase; aldehyde reductase (NADPH/NADH); retinal reductase): NADP + 2-trans,6-trans-Farnesol = NADPH + 3 H+ + artemisinic aldehyde
